Ligand: C1QL4
Organism: Homo sapiens
Protein name: Complement C1q-like protein 4

Receptors in cell-cell communication lists:
1. ADGRB3 (Adhesion G protein-coupled receptor B3): listed by CellChatDB v2, CellPhoneDB v5, ConnectomeDB2025, ICELLNET v2, OmniPath ligrecextra; ADGRB signalling; cell-cell contact; Signaling by Complement; ligand-receptor; Adhesion GPCR; inferred from the human pair; PMID 31462748, 21262840, 28968187